AMP biosynthesis via de novo pathway in Desulfotalea psychrophila (strain LSv54 / DSM 12343)

Class: Purine metabolism

Sub-pathway: AMP from IMP
Step 1 of 2: Adenylosuccinate synthetase, gene purA (DP1480), UniProt Q6AN65, EC 6.3.4.4
  IMP + L-aspartate + GTP = N(6)-(1,2-dicarboxyethyl)-AMP + GDP + phosphate + 2 H(+) [RHEA:15753]
  Cofactors: Mg(2+)
  Location: Cytoplasm
  Function: Plays an important role in the de novo pathway of purine nucleotide biosynthesis. Catalyzes the first committed step in the biosynthesis of AMP from IMP.
  Evidence for the pathway: by sequence model
